MNXR166200: acetoacetyl-CoA reductase

Reaction: NADP(+) + a (3R)-3-hydroxyacyl-CoA = a 3-oxoacyl-CoA + NADPH
Not balanced or not checked.
Compounds:
- NADP(+) (MNXM5; chebi:58349), C21H25N7O17P3, charge -3, SMILES NC(=O)C1=CC=C[N+]([C@@H]2O[C@H](COP(=O)([O-])OP(=O)([O-])OC[C@H]3O[C@@H](N4C=NC5=C4N=CN=C5N)[C@H](OP(=O)([O-])[O-])[C@@H]3O)[C@@H](O)[C@H]2O)=C1
- a (3R)-3-hydroxyacyl-CoA (MNXM731619; chebi:57319), C24H35N7O18P3S*, charge -4, SMILES [*][C@@H](O)CC(=O)SCCNC(=O)CCNC(=O)[C@H](O)C(C)(C)COP(=O)([O-])OP(=O)([O-])OC[C@H]1O[C@@H](N2C=NC3=C2N=CN=C3N)[C@H](O)[C@@H]1OP(=O)([O-])[O-]
- a 3-oxoacyl-CoA (MNXM728004; chebi:90726), C24H33N7O18P3S*, charge -4, SMILES [*]C(=O)CC(=O)SCCNC(=O)CCNC(=O)[C@H](O)C(C)(C)COP(=O)([O-])OP(=O)([O-])OC[C@H]1O[C@@H](N2C=NC3=C2N=CN=C3N)[C@H](O)[C@@H]1OP(=O)([O-])[O-]
- NADPH (MNXM738702; chebi:57783), C21H26N7O17P3, charge -4, SMILES NC(=O)C1=CN([C@@H]2O[C@H](COP(=O)([O-])OP(=O)([O-])OC[C@H]3O[C@@H](N4C=NC5=C4N=CN=C5N)[C@H](OP(=O)([O-])[O-])[C@@H]3O)[C@@H](O)[C@H]2O)C=CC1
EC numbers: 1.1.1.36 (acetoacetyl-CoA reductase)

The same reaction in each source database:
- Rhea 22256: a (3R)-3-hydroxyacyl-CoA + NADP(+) = a 3-oxoacyl-CoA + NADPH + H(+)
